star, steroidogenic acute regulatory protein (Danio rerio)
==========================================================

Lipid-related gene in the LIPID MAPS Proteome Database (LMP011498). Gene ID 63999. UniProt Q9DG10.

Alternate names: steroidogenic acute regulatory protein, mitochondrial; stARD1; START domain-containing protein 1
Function: Plays a key role in steroid hormone synthesis by enhancing the metabolism of cholesterol into pregnenolone. Mediates the transfer of cholesterol from the outer mitochondrial membrane to the inner mitochondrial membrane where it is cleaved to pregnenolone (By similarity). {ECO:0000250}.
Pathway: Steroid metabolism; cholesterol metabolism.
Similarity: Contains 1 START domain. {ECO:0000255 PROSITE- ProRule:PRU00197}.
Subcellular Location: Mitochondrion {ECO:0000250}.
Tissue Specificity: Highly expressed in the testis and at lower levels in the ovary, kidney and head.
Reactome pathways: Metabolism; Metabolism of lipids and lipoproteins; Metabolism of steroid hormones and vitamin D; Pregnenolone biosynthesis
GO function: lipid binding (IEA)
GO process: cholesterol metabolic process (IEA); lipid transport (IEA); steroid biosynthetic process (IEA)
GO component: mitochondrion (IEA)
Domains: START-like domain; START_lipid-bd_dom; Steroidogenic acute regulatory protein-like